MIR23A (Homo sapiens): relations recorded in Comparative Toxicogenomics Database
Gene-to-gene relations here were derived automatically, often by joining two papers through a shared chemical. They need not mean that one gene acts on the other.

MIR23A controls expression of FANCG [PMID 21750350]; H2AX [PMID 21750350]; KCNH2 [PMID 25395240]; MET [PMID 26115870].
MIR23A has its expression controlled by PRAM1.
MIR23A is affected by 17beta-hydroxy-5alpha-androstan-3-one [PMID 25846647]; Arsenic [PMID 31359311]; Arsenic Trioxide [PMID 18941112, 25395240]; Lactic Acid [PMID 30851411]; Resveratrol [PMID 20637737]; Silver [PMID 24974767]; all-trans-retinoic acid [PMID 18941112]; arecoline [PMID 21750350]; benzo[a]pyrene [PMID 27901495]; cisplatin [PMID 20145152]; crocidolite asbestos [PMID 32311379]; formaldehyde [PMID 21147603]; ginsenoside Rg1 [PMID 26115870]; hydrogen peroxide [PMID 26339600, 34655286]; mifepristone [PMID 26115870]; morphine [PMID 20564181]; paracetamol [PMID 28545106]; paraquat [PMID 25314302]; progesterone [PMID 30328349]; sodium arsenite [PMID 29207610]; solanine [PMID 34655286].
MIR23A is in a complex with FANCG.